SynGO synapse annotation of Arpc2
GO-CAM causal activity model. Organism: Rattus norvegicus.
Rationale: localization by immunogold electron microscopy to post-synaptic spines, away from the membrane at filamentous actin branch points. Although no validation by KO exists, a western blot showing the antibody recognizes a single band with the relevant antibody used for staining is included in the supplement. 29/01/2021 Dnyanada: The paper demonstrates antibody specificity. Literal: "The primary antibody was a polyclonal rabbit anti-ARPC-2 (also called p34 in mammals, and arc35 in yeast) generated against a peptide corresponding to amino acids 285-298 of human ARPC-2 (Upstate Biotechnology #07-227). This widely used antibody has been well characterized (Di Nardo et al., 2005; Kempiak et al., 2005; Hotulainen and Lappalainen, 2006). Western blot analysis confirmed that the antibody recognizes a single band in rat brain homogenate, migrating at ~34 kDa (supplemental Fig. 1, available at www.jneurosci.org as supplemental material).". Experimental description: Experiments were performed on adult Sprague Dawley rats

Annotated activities:
1. activity of Arpc2 [PMID 18509026]
   occurs in: postsynapse (part of hippocampal formation) [PMID 18509026]

2. activity of Arpc2 [PMID 18509026]
   occurs in: postsynapse (part of Schaffer collateral - CA1 synapse) [PMID 18509026]

Gene products: Arpc2